MNXR168138: reaction in the MetaNetX namespace

Reaction: (9Z)-hexadecenoyl-CoA + 1-(9Z-octadecenoyl)-sn-glycero-3-phosphoethanolamine = 1-(9Z)-octadecenoyl-2-(9Z)-hexadecenoyl-sn-glycero-3-phosphoethanolamine + CoA
Mass and charge balanced.
Compounds:
- (9Z)-hexadecenoyl-CoA (MNXM1364251; chebi:61540), C37H60N7O17P3S, charge -4, SMILES CCCCCC/C=C\CCCCCCCC(=O)SCCNC(=O)CCNC(=O)[C@H](O)C(C)(C)COP(=O)([O-])OP(=O)([O-])OC[C@H]1O[C@@H](N2C=NC3=C2N=CN=C3N)[C@H](O)[C@@H]1OP(=O)([O-])[O-]
- 1-(9Z-octadecenoyl)-sn-glycero-3-phosphoethanolamine (MNXM32955; chebi:74971), C23H46NO7P, charge 0, SMILES CCCCCCCC/C=C\CCCCCCCC(=O)OC[C@@H](O)COP(=O)([O-])OCC[NH3+]
- 1-(9Z)-octadecenoyl-2-(9Z)-hexadecenoyl-sn-glycero-3-phosphoethanolamine (MNXM71684; chebi:78810), C39H74NO8P, charge 0, SMILES CCCCCC/C=C\CCCCCCCC(=O)O[C@H](COC(=O)CCCCCCC/C=C\CCCCCCCC)COP(=O)([O-])OCC[NH3+]
- CoA (MNXM727276; chebi:57287), C21H32N7O16P3S, charge -4, SMILES CC(C)(COP(=O)([O-])OP(=O)([O-])OC[C@H]1O[C@@H](N2C=NC3=C2N=CN=C3N)[C@H](O)[C@@H]1OP(=O)([O-])[O-])[C@@H](O)C(=O)NCCC(=O)NCCS

The same reaction in each source database:
- Rhea 42232: 1-(9Z-octadecenoyl)-sn-glycero-3-phosphoethanolamine + (9Z)-hexadecenoyl-CoA = 1-(9Z)-octadecenoyl-2-(9Z)-hexadecenoyl-sn-glycero-3-phosphoethanolamine + CoA
